MNXR206803: reaction in the MetaNetX namespace

Reaction: R group 1 Coenzyme A (MNXM1563864) = R total Coenzyme A (MNXM1563872)
Not balanced or not checked.

The same reaction in each source database:
- VMH RTOT1: R group 1 Coenzyme A => R total Coenzyme A
